Type: metabolite

Targets:
- FFA2 receptor [FFAR2] (agonist, full agonist; pEC50 2.8-3.0; human; PMID 12496283)
- FFA3 receptor [FFAR3] (agonist, full agonist; pEC50 3.8-5.4; human; PMID 12496283, 14722361)

Ligand: pentanoic acid